Sec-independent protein translocase protein TatC (tatC, b3839, UniProt P69423)

Organism: Escherichia coli K-12 MG1655
General function: protein transport by the Tat complex
Specific function: Part of the twin-arginine translocation (Tat) system that transports large folded proteins containing a characteristic twin-arginine motif in their signal peptide across membranes. Together with TatB, TatC is part of a receptor directly interacting with Tat signal peptides.

Gene Ontology:
Function: integral component of plasma membrane; intracellular; intracellular protein transmembrane transport; membrane; protein transport by the Tat complex; protein transporter activity; proton motive force dependent protein transmembrane transporter activity; TAT protein transport complex